Reaction: a peptide with an internal Lys-Lys bond (MNXM148824) + H2O (WATER) = a peptide with L-lysine-L-lysine at the C-terminal (MNXM148831) + N-terminal L-alpha-amino-acid residue (MNXM729029)
Mass and charge balanced.

The same reaction in each source database:
- MetaCyc: a peptide with an internal Lys-Lys bond + H2O => a peptide with L-lysine-L-lysine at the C-terminal + a peptide

Names: Lys-Lys/Arg-Xaa endopeptidase
EC numbers: 3.4.21.121 (Lys-Lys/Arg-Xaa endopeptidase)
Source identifiers: MetaCyc RXN-14341
MetaNetX MNXR118625
